Curated chemical-gene interactions, Comparative Toxicogenomics Database
Organism: Homo sapiens

The compound results in decreased activity of protein:
- CYP2C19 (PMID 21336516)

Compound: N-3-benzylphenobarbital (MeSH C454676)
